Regulog: AnsR - Micrococcineae
Species: Micrococcineae
Database: RegPrecise 3
Biological process: Aspartate utilization; Asparagine degradation
Regulator family: GntR/Others
Regulator type: Transcription factor
Genomes: Arthrobacter aurescens TC1 (8 genes); Arthrobacter sp. FB24 (6 genes); Arthrobacter chlorophenolicus A6 (4 genes)
Most common sites: ACCTGTCAGACAGCC, AACTGTTGGACAGAT, ACCTGTTGGACAGCT

Regulated gene orthologs, most conserved first:
- ansR (L-asparagine operon repressor, GntR family): 3 of 3 genomes (AAur_3792, Arth_3974, Achl_3756)
- ansA (L-asparaginase (EC 3.5.1.1)): 3 of 3 genomes (AAur_3793, Arth_3975, Achl_3757)
- aspA (Aspartate ammonia-lyase (EC 4.3.1.1)): 3 of 3 genomes (AAur_3794, Arth_3976, Achl_3758)
- ansP (L-asparagine permease): 3 of 3 genomes (AAur_3795, Arth_3977, Achl_3759)
